Organism: Homo sapiens

Regulation collected from pathway and interaction resources:
- NR2F2 (COUP transcription factor 2) represses transcription of [this gene product] [Pavlidis2021; PMID 23725765]
- Binding partners, no direction known: RARA [HPRD, Lit-BM-17, SPIKE; PMID 11382777, 16713569]

Intercellular roles and location: intracellular

Target: IRX4
Identifier: P78413
Protein name: Iroquois-class homeodomain protein IRX-4